Causal activity model. Organism: Saccharomyces cerevisiae S288C.

Other statements:
- GMC2 (located in peroxisome) [direct assay: PMID 36164978]

Gene products: GMC2

Model: enabled by GMC2 Scer